Organism: Campylobacter jejuni subsp. jejuni serotype O:23/36 (strain 81-176)

Sub-pathway: AMP from IMP
Step 1 of 2: Adenylosuccinate synthetase, gene purA (CJJ81176_1490), UniProt A1W1A5, EC 6.3.4.4
  IMP + L-aspartate + GTP = N(6)-(1,2-dicarboxyethyl)-AMP + GDP + phosphate + 2 H(+) [RHEA:15753]
  Cofactors: Mg(2+)
  Location: Cytoplasm
  Function: Plays an important role in the de novo pathway of purine nucleotide biosynthesis. Catalyzes the first committed step in the biosynthesis of AMP from IMP.
  Evidence for the pathway: by sequence model

Pathway: AMP biosynthesis via de novo pathway (purine metabolism) in Campylobacter jejuni subsp. jejuni serotype O:23/36 (strain 81-176).
